5-methylchrysene
Homo sapiens, Comparative Toxicogenomics Database, MeSH C008422

5-methylchrysene results in increased expression of mRNA:
- CYP1A1, CYP1A2, CYP1B1 (PMID 31087746)

5-methylchrysene results in increased expression of protein:
- CYP1A1, CYP1B1 (PMID 31087746)
